Reactions and enzymes of one metabolic pathway
-  (EC 4.2.1); 3-hydroxyacyl-[acyl-carrier-protein] dehydratase (EC 4.2.1.59) [Homo sapiens FASN, HTD2; Mus musculus Fasn; Saccharomyces cerevisiae S288C FAS1; Escherichia coli K-12 fabA, fabZ; Arabidopsis thaliana MTHD; Bacillus subtilis subsp. subtilis str. 168 fabZ];  (EC 2.3.1); fatty-acid synthase system (EC 2.3.1.85) [Homo sapiens FASN; Mus musculus Fasn]; fatty-acyl-CoA synthase system (EC 2.3.1.86) [Saccharomyces cerevisiae S288C FAS1, FAS2]: (3R)-3-hydroxyoctanoyl-[acyl-carrier protein] = (2E)-2-octenoyl-[acyl-carrier protein] + H2O
   note: natural substrates
   ids: KEGG R04537; MetaCyc 4.2.1.59-RXN; BRENDA BR437
-  (EC 1.1.1); 3-oxoacyl-[acyl-carrier-protein] reductase (EC 1.1.1.100) [Homo sapiens CBR4, FASN; Mus musculus Cbr4, Fasn; Saccharomyces cerevisiae S288C OAR1, FAS2; Escherichia coli K-12 fabG; Arabidopsis thaliana At1g24360; Bacillus subtilis subsp. subtilis str. 168 fabG];  (EC 2.3.1); fatty-acid synthase system (EC 2.3.1.85) [Homo sapiens FASN; Mus musculus Fasn]; fatty-acyl-CoA synthase system (EC 2.3.1.86) [Saccharomyces cerevisiae S288C FAS1, FAS2]: acetoacetyl-[acyl-carrier protein] + NADPH = D-beta-hydroxybutyryl-[acyl-carrier protein] + NADP+
   note: natural substrates
   ids: KEGG R04533; MetaCyc RXN-9514; BRENDA BS186945
-  (EC 2.3.1); beta-ketoacyl-[acyl-carrier-protein] synthase II (EC 2.3.1.179) [Escherichia coli K-12 fabF; Bacillus subtilis subsp. subtilis str. 168 fabF]; beta-ketoacyl-[acyl-carrier-protein] synthase I (EC 2.3.1.41) [Homo sapiens FASN, OXSM; Mus musculus Fasn, Oxsm; Saccharomyces cerevisiae S288C CEM1, FAS2; Escherichia coli K-12 fabB; Arabidopsis thaliana KAS1, KAS2, KAS]; fatty-acid synthase system (EC 2.3.1.85) [Homo sapiens FASN; Mus musculus Fasn]; fatty-acyl-CoA synthase system (EC 2.3.1.86) [Saccharomyces cerevisiae S288C FAS1, FAS2]: butyryl-[acyl-carrier protein] + malonyl-[acyl-carrier protein] = beta-ketohexanoyl-[acyl-carrier protein] + CO2 + [acyl-carrier protein]
   note: natural substrates
   ids: KEGG R04952; MetaCyc RXN-9516; SABIO-RK 4590; BRENDA BS320867
-  (EC 2.3.1); beta-ketoacyl-[acyl-carrier-protein] synthase II (EC 2.3.1.179) [Escherichia coli K-12 fabF; Bacillus subtilis subsp. subtilis str. 168 fabF]; beta-ketoacyl-[acyl-carrier-protein] synthase I (EC 2.3.1.41) [Homo sapiens FASN, OXSM; Mus musculus Fasn, Oxsm; Saccharomyces cerevisiae S288C CEM1, FAS2; Escherichia coli K-12 fabB; Arabidopsis thaliana KAS1, KAS2, KAS]; fatty-acid synthase system (EC 2.3.1.85) [Homo sapiens FASN; Mus musculus Fasn]; fatty-acyl-CoA synthase system (EC 2.3.1.86) [Saccharomyces cerevisiae S288C FAS1, FAS2]: hexanoyl-[acyl-carrier protein] + malonyl-[acyl-carrier protein] = 3-oxooctanoyl-[acyl-carrier protein] + CO2 + [acyl-carrier protein]
   note: natural substrates
   ids: KEGG R04957; MetaCyc RXN-9523; SABIO-RK 4595; BRENDA BS320869
-  (EC 2.3.1); beta-ketoacyl-[acyl-carrier-protein] synthase II (EC 2.3.1.179) [Escherichia coli K-12 fabF; Bacillus subtilis subsp. subtilis str. 168 fabF]; beta-ketoacyl-[acyl-carrier-protein] synthase I (EC 2.3.1.41) [Homo sapiens FASN, OXSM; Mus musculus Fasn, Oxsm; Saccharomyces cerevisiae S288C CEM1, FAS2; Escherichia coli K-12 fabB; Arabidopsis thaliana KAS1, KAS2, KAS]; fatty-acid synthase system (EC 2.3.1.85) [Homo sapiens FASN; Mus musculus Fasn]; fatty-acyl-CoA synthase system (EC 2.3.1.86) [Saccharomyces cerevisiae S288C FAS1, FAS2]: acetyl-[acyl-carrier protein] + malonyl-[acyl-carrier protein] = 3-oxobutanoyl-[acyl-carrier protein] + CO2 + [acyl-carrier protein]
   note: natural substrates
   ids: KEGG R04355; MetaCyc 3-OXOACYL-ACP-SYNTH-BASE-RXN; SABIO-RK 4051; BRENDA BS376191
- fatty-acid synthase system (EC 2.3.1.85) [Homo sapiens FASN; Mus musculus Fasn]; fatty-acyl-CoA synthase system (EC 2.3.1.86) [Saccharomyces cerevisiae S288C FAS1, FAS2];  (EC 1.3.1); enoyl-[acyl-carrier-protein] reductase (NADPH, Si-specific) (EC 1.3.1.10); enoyl-[acyl-carrier-protein] reductase (NADPH) (EC 1.3.1.104) [Homo sapiens MECR; Mus musculus Mecr; Saccharomyces cerevisiae S288C ETR1; Arabidopsis thaliana At3g45770; Bacillus subtilis subsp. subtilis str. 168 fabL]; enoyl-[acyl-carrier-protein] reductase (NADPH, Re-specific) (EC 1.3.1.39) [Homo sapiens FASN; Mus musculus Fasn]; enoyl-[acyl-carrier-protein] reductase (NADH) (EC 1.3.1.9) [Saccharomyces cerevisiae S288C FAS1; Escherichia coli K-12 fabI; Arabidopsis thaliana MOD1; Bacillus subtilis subsp. subtilis str. 168 fabI]: crotonyl-[Staphylococcus aureus acyl carrier protein] + NADPH + H+ = butyryl-[Staphylococcus aureus acyl carrier protein] + NADP+
   note: natural substrates
   ids: KEGG R04430; MetaCyc RXN-9515; SABIO-RK 4117; BRENDA BS396792
-  (EC 4.2.1); 3-hydroxyacyl-[acyl-carrier-protein] dehydratase (EC 4.2.1.59) [Homo sapiens FASN, HTD2; Mus musculus Fasn; Saccharomyces cerevisiae S288C FAS1; Escherichia coli K-12 fabA, fabZ; Arabidopsis thaliana MTHD; Bacillus subtilis subsp. subtilis str. 168 fabZ];  (EC 2.3.1); fatty-acid synthase system (EC 2.3.1.85) [Homo sapiens FASN; Mus musculus Fasn]; fatty-acyl-CoA synthase system (EC 2.3.1.86) [Saccharomyces cerevisiae S288C FAS1, FAS2]: (3R)-3-Hydroxybutanoyl-[acyl-carrier protein] <=> But-2-enoyl-[acyl-carrier protein] + H2O
   note: natural substrates
   ids: KEGG R04428; MetaCyc 4.2.1.58-RXN
- fatty-acid synthase system (EC 2.3.1.85) [Homo sapiens FASN; Mus musculus Fasn]; fatty-acyl-CoA synthase system (EC 2.3.1.86) [Saccharomyces cerevisiae S288C FAS1, FAS2];  (EC 1.3.1); enoyl-[acyl-carrier-protein] reductase (NADPH, Si-specific) (EC 1.3.1.10); enoyl-[acyl-carrier-protein] reductase (NADPH) (EC 1.3.1.104) [Homo sapiens MECR; Mus musculus Mecr; Saccharomyces cerevisiae S288C ETR1; Arabidopsis thaliana At3g45770; Bacillus subtilis subsp. subtilis str. 168 fabL]; enoyl-[acyl-carrier-protein] reductase (NADPH, Re-specific) (EC 1.3.1.39) [Homo sapiens FASN; Mus musculus Fasn]: Hexanoyl-[acp] + NADP+ <=> trans-Hex-2-enoyl-[acp] + NADPH + H+
   note: natural substrates
   ids: KEGG R04956; MetaCyc RXN-9521
-  (EC 1.3.1); enoyl-[acyl-carrier-protein] reductase (NADPH, Si-specific) (EC 1.3.1.10); enoyl-[acyl-carrier-protein] reductase (NADPH) (EC 1.3.1.104) [Homo sapiens MECR; Mus musculus Mecr; Saccharomyces cerevisiae S288C ETR1; Arabidopsis thaliana At3g45770; Bacillus subtilis subsp. subtilis str. 168 fabL]; enoyl-[acyl-carrier-protein] reductase (NADPH, Re-specific) (EC 1.3.1.39) [Homo sapiens FASN; Mus musculus Fasn]; fatty-acid synthase system (EC 2.3.1.85) [Homo sapiens FASN; Mus musculus Fasn]; fatty-acyl-CoA synthase system (EC 2.3.1.86) [Saccharomyces cerevisiae S288C FAS1, FAS2]: Octanoyl-[acp] + NADP+ <=> trans-Oct-2-enoyl-[acp] + NADPH + H+
   note: natural substrates
   ids: KEGG R04959; MetaCyc RXN-9526
- 3-oxoacyl-[acyl-carrier-protein] reductase (EC 1.1.1.100) [Homo sapiens CBR4, FASN; Mus musculus Cbr4, Fasn; Saccharomyces cerevisiae S288C OAR1, FAS2; Escherichia coli K-12 fabG; Arabidopsis thaliana At1g24360; Bacillus subtilis subsp. subtilis str. 168 fabG]: (3R)-3-hydroxyhexanoyl-[acp] + NADP+ = 3-oxohexanoyl-[acp] + NADPH + H+
   note: natural substrates
   ids: MetaCyc RXN-9518
- 3-hydroxyacyl-[acyl-carrier-protein] dehydratase (EC 4.2.1.59) [Homo sapiens FASN, HTD2; Mus musculus Fasn; Saccharomyces cerevisiae S288C FAS1; Escherichia coli K-12 fabA, fabZ; Arabidopsis thaliana MTHD; Bacillus subtilis subsp. subtilis str. 168 fabZ]: (3R)-3-hydroxyhexanoyl-[acp] = (2E)-hex-2-enoyl-[acp] + H2O
   note: natural substrates
   ids: MetaCyc RXN-9520
-  (EC 2.3.1); fatty-acid synthase system (EC 2.3.1.85) [Homo sapiens FASN; Mus musculus Fasn]; fatty-acyl-CoA synthase system (EC 2.3.1.86) [Saccharomyces cerevisiae S288C FAS1, FAS2];  (EC 1.1.1); 3-oxoacyl-[acyl-carrier-protein] reductase (EC 1.1.1.100) [Homo sapiens CBR4, FASN; Mus musculus Cbr4, Fasn; Saccharomyces cerevisiae S288C OAR1, FAS2; Escherichia coli K-12 fabG; Arabidopsis thaliana At1g24360; Bacillus subtilis subsp. subtilis str. 168 fabG]: 3-oxooctanoyl-[acyl-carrier protein] + NADPH = (R)-3-hydroxyoctanoyl-[acyl-carrier protein] + NADP+
   note: natural substrates
   ids: KEGG R04536; MetaCyc RXN-9524; BRENDA BS460625
Gene names in square brackets are Swiss-Prot proteins with that EC number.

Pathway: octanoyl-[acyl-carrier protein] biosynthesis (mitochondria, yeast) (MetaCyc pathway; reactions matched in BKMS-react)